MNXR175261: CMP-Neu5Ac synthetase

Reaction: CTP (MNXM1103718) + CPD-1119 (MNXM507008) = diphosphate (MNXM11) + a CMP-N-acyl-neuraminate (MNXM733195)
Not balanced or not checked.
EC numbers: 2.7.7.43 (N-acylneuraminate cytidylyltransferase)

The same reaction in each source database:
- ModelSEED rxn19068 (CMP-Neu5Ac synthetase; ACYLNEURAMINATE-CYTIDYLYLTRANSFERASE-RXN.c; CMP-N-acetylneuraminate synthase; CMP-N-acetylneuraminate synthetase; CMP-N-acetylneuraminic acid synthase; CMP-NANA synthetase; CMP-NeuAc synthetase; CMP-sialate pyrophosphorylase; CMP-sialate synthase; CMP-sialate synthetase; CMP-sialic synthetase; CTP:N-acylneuraminate cytidylyltransferase; N-acylneuraminate cytidylyltransferase; acetylneuraminate cytidylyltransferase; acylneuraminate cytidyltransferase; cytidine 5'-monophospho-N-acetylneuraminic acid synthetase; cytidine 5'-monophosphosialic acid synthetase; cytidine 5-monophosphate N-acetylneuraminic acid synthetase; cytidine monophosphoacetylneuraminic synthetase; cytidine monophosphosialate pyrophosphorylase; cytidine monophosphosialate synthetase; cytidine monophosphosialic acid synthetase): CTP + CPD-1119 = PPi + H+ + CPD-189
